# VEGFC mutation
KEGG variant 7424v1, Homo sapiens
Type: Loss of function
Gene: VEGFC  vascular endothelial growth factor C preproprotein

[Variations]
* mutations; OmimVar: 601528

[Networks]
* Integrin signaling (nt06548)

[Diseases]
* Lymphatic malformation (H00535)

[References]
* Gordon K et al. Mutation in vascular endothelial growth factor-C, a ligand for vascular endothelial growth factor receptor-3, is associated with autosomal dominant  milroy-like primary lymphedema. Circ Res 112:956-60 (2013) doi:10.1161/CIRCRESAHA.113.300350
